N-isopropylbenzylamine
Mus musculus, Comparative Toxicogenomics Database, MeSH C435163

Interactions in context:
- 7-nitroindazole inhibits the reaction [[N-isopropylbenzylamine results in increased expression of NOS1 protein] which results in increased abundance of Nitric Oxide] (PMID 36162621)
- [N-isopropylbenzylamine results in increased expression of NOS1 protein] which results in increased abundance of Nitric Oxide (PMID 36162621)
